# hsa-miR-4784

Organism: Mus musculus
Source: miRTarBase
Content: experimentally tested microRNA to target interactions; genes are those of the organism named

Weak evidence from HITS-CLIP聽, PMID 24038734 (1):
Tmem127
